# RAB3IP-TRAPP II complex

Organism: Homo sapiens
Source: CORUM
Cell line: RPE-1 cells
Purification: affinity chromatography technology; coimmunoprecipitation; mass spectrometry studies of complexes
Reference: PMID 31467083

Subunits (12):
- TRAPPC6A (trafficking protein particle complex subunit 6A): Trafficking protein particle complex subunit 6A
- TRAPPC4 (trafficking protein particle complex subunit 4): Trafficking protein particle complex subunit 4
- TRAPPC2 (trafficking protein particle complex subunit 2): Trafficking protein particle complex subunit 2
- RAB3IP (RAB3A interacting protein): Rab-3A-interacting protein
- TRAPPC5 (trafficking protein particle complex subunit 5): Trafficking protein particle complex subunit 5
- TRAPPC14 (trafficking protein particle complex subunit 14): Trafficking protein particle complex subunit 14
- TRAPPC6B (trafficking protein particle complex subunit 6B): Trafficking protein particle complex subunit 6B
- TRAPPC10 (trafficking protein particle complex subunit 10): Trafficking protein particle complex subunit 10
- TRAPPC9 (trafficking protein particle complex subunit 9): Trafficking protein particle complex subunit 9
- TRAPPC1 (trafficking protein particle complex subunit 1): Trafficking protein particle complex subunit 1
- TRAPPC2L (trafficking protein particle complex subunit 2L): Trafficking protein particle complex subunit 2-like protein
- TRAPPC3 (trafficking protein particle complex subunit 3): Trafficking protein particle complex subunit 3

Synonyms: RAB3IP-Transport particle protein complex II
Functions: intracellular transport; cilium assembly
